MNXR190420: 2 3 cyclic nucleotide 2 phosphodiesterase 2 3 cyclc AMP

Reaction: 3'-AMP + H(+) = 2',3'-cyclophospho-AMP + H2O
Mass and charge balanced.
Compounds:
- 3'-AMP (MNXM1102173; chebi:60880), C10H12N5O7P, charge -2, SMILES NC1=NC=NC2=C1N=CN2[C@@H]1O[C@H](CO)[C@@H](OP(=O)([O-])[O-])[C@H]1O
- H(+) (MNXM1; mnx:PROTON), H, charge 1, SMILES [H+]
- 2',3'-cyclophospho-AMP (MNXM2598; chebi:60879), C10H11N5O6P, charge -1, SMILES NC1=NC=NC2=C1N=CN2[C@@H]1O[C@H](CO)[C@H]2OP(=O)([O-])O[C@H]21
- H2O (WATER; mnx:WATER), H2O, charge 0, SMILES [H]O[H]
EC numbers: 3.1.4.16 (2',3'-cyclic-nucleotide 2'-phosphodiesterase)

The same reaction in each source database:
- BiGG 23CN2P1 (2 3 cyclic nucleotide 2 phosphodiesterase 2 3 cyclc AMP): H+ + 3  AMP C10H12N5O7P = H2O H2O + 2',3'-Cyclic AMP
- BiGG 23PDE7pp (2',3'-cyclic-nucleotide phosphodiesterase (AMP) (periplasm)): 3  AMP C10H12N5O7P + H+ = 2',3'-Cyclic AMP + H2O H2O
- KEGG R03537 (2',3'-cyclic AMP 3'-nucleotidohydrolase): 2',3'-Cyclic AMP + H2O <=> 3'-AMP
- MetaCyc RXN-14113: adenosine 2',3'-cyclic monophosphate + H2O => adenosine 3'-monophosphate + H+
- Rhea 27886: 2',3'-cyclophospho-AMP + H2O = 3'-AMP + H(+)
- SABIO-RK 3322: H2O + 2',3'-Cyclic AMP = Adenosine 3'-phosphate
- ModelSEED rxn02521 (2',3'-Cyclic AMP 3'-nucleotidohydrolase; 2',3'-cyclic-nucleotide 2'-phosphodiesterase (2',3'-cyclc AMP); 2',3'-cyclic-nucleotide phosphodiesterase (AMP); R03537): H2O + 2',3'-Cyclic AMP = H+ + 3'-AMP
- ModelSEED rxn19338 (2',3'-cyclic-nucleotide phosphodiesterase (AMP) (periplasm); 2',3'-Cyclic AMP 3'-nucleotidohydrolase; 2',3'-cyclic-nucleotide 2'-phosphodiesterase (2',3'-cyclc AMP); 2',3'-cyclic-nucleotide phosphodiesterase (AMP); 23PDE7pp): H2O + 2',3'-Cyclic AMP = H+ + 3'-AMP
- VMH 23PDE7: Water + 2,3-Cyclic AMP => h + 3-AMP(2-)
